Proposed Metabolic Pathways Linking Glycolysis, the Pentose Phosphate Pathway, and FGF23 Regulation
Association between Serum Glycerol-3-Phosphate and Fibroblast Growth Factor-23 in Nondiabetic Patients on Hemodialysis. Scott M. Wilson, et al. Clin J Am Soc Nephrol. 2026 Feb 01;21(2). PMC12737521, F4

Red arrows indicate metabolites that were found to be significantly associated with fibroblast growth factor-23 (FGF23) in the current observational study. Dashed lines represent pathways with multiple intermediate steps. Dashed lines with “?” symbol indicate proposed mediation pathways. GPD1 = Glycerol-3-phosphate dehydrogenase. G6PD = Glucose-6-phosphate dehydrogenase. 6GPL = 6-Phosphogluconolactonase. 6PGD = 6-Phosphogluconate dehydrogenase. TPI = Triose phosphate isomerase. RPI = Ribose-5-phosphate isomerase. Created courtesy of BioRender.com

Candidate Homo sapiens genes, from OCR of the figure and alias matching: G6PD, GPD1, GPD2, FGF23
